Pathway figure: Ascorbic acid synthesis pathway
Paper: Ascorbate Synthesis Pathway. Kenneth H. Gabbay, et al. J Biol Chem. 2010 Jun 18;285(25):19510-19520. PMC2885230, F1
Automatic matches of the figure's words to Homo sapiens gene names (unchecked): RGN, AR

Caption: Ascorbic acid synthesis pathway. Conversion of glucuronate to l-gulonate occurs mainly through GR. AR is a minor contributor. GULO converts l-gulonate to ASC. Gene knockouts in our mouse lines are numbered 1–3. Primates, guinea pigs, and the sfx congenic mouse have deletions of the GULO gene (5) and are unable to synthesize ASC. An AR/GR double knock-out (3) and a gulonolactonase (SMP30) knock-out (4) produce a scorbutic phenotype identical to GULOKO (5).
